Effects of radiation, chemotherapy, and targeted agents on EGFR signaling
Recent Advances in Combined Modality Therapy. Michelle L. Mierzwa, et al. Oncologist. 2010 Apr;15(4):372-381. PMC3227964, F1

The effects of radiation, chemotherapy, and targeted agents on EGFR signaling. After stimulation by irradiation or certain chemotherapeutic agents, epidermal growth factor receptor (EGFR) can activate downstream signaling pathways that can promote cell survival or cell death. In addition to stimulating the pathways activated by epidermal growth factor (EGF), radiation can trigger the translocation of phosphorylated EGFR (pEGFR) into the nucleus. This process coincides with the transport of Ku70/80 and protein phosphatase 1 into the nucleus (not shown), which results in increases in DNA-dependent protein kinase (DNAPK) levels, the repair of DNA-strand breaks, and cell survival. Cetuximab blocks nuclear transport of pEGFR; it binds to EGFR and causes endosome internalization, ultimately causing receptor degradation and cell death. Gefitinib and erlotinib bind to the intracellular ATP binding site of EGFR, thereby inhibiting unregulated EGFR signaling. Gemcitabine causes the phosphorylation of EGFR. In this case, EGFR phosphorylation initially activates Akt promoting cell survival, but subsequently promotes the ubiquitination (Ub) of the receptor, which leads to its degradation along a proteosome or lysosome pathway. pEGFR degradation results in the downregulation of the survival signal pAkt, leading to apoptosis. Blocking EGFR degradation at various steps of this pathway reduces gemcitabine-mediated cytotoxicity. Whether an EGFR-activating insult leads to cell survival or cell death might ultimately be determined by the severity and duration of the stress.

Candidate Homo sapiens genes, from OCR of the figure and alias matching: MAPK1, EGF, PRKDC, AKT2, PRKCQ, PRKCH, PRKD3, STAT2, PRKCI, PRKCZ, PRKCD, STAT5B, AKT3, AKT1, STAT6, PRKCB, MAPK3, PRKCE, PRKCG, STAT5A, STAT1, STAT4, PRKCA, STAT3
